Genes involved in the Taxol biosynthetic pathway
Taxus yunnanensis genome offers insights into gymnosperm phylogeny and taxol production. Chi Song, et al. Commun Biol. 2021;4:1203. PMC8528922, F3

a Transcriptomic analysis of genes involved in the Taxol biosynthetic pathway. The FPKM was calculated to evaluate the expression level of each gene. T1βOH and T9αOH represent the enzymes responsible for C-1 and C-9 oxidation that are currently unverified and which are presumed to belong to CYP450 gene family. b Phylogenetic tree of the CYP725A gene sub-family in T. yunnanensis, S. giganteum, P. menziesii and G. biloba. Genes from the four different plants are labeled in different colors, Blue, T. yunnanensis; Pink, P. menziesii; Red, S. giganteum; Green, G. biloba. c Arrangement and chromosomal positions of three Taxol gene clusters on chromosome 12 (chr12). d Heat maps of gene expression of CYP725A genes located on chromosome 12. The average expression profiles of three replicates of different tissues of T. yunnanensis were used to make the heat map. Color scale represents log2-transformed FPKM (expected number of fragments per kilobase of transcript sequence per millions base pairs sequenced) values. The gradual change of the color indicates the different expression levels of genes, white indicating low transcript abundance and red indicating high levels of transcript abundance.

Automatic matches of the figure's words to Homo sapiens gene names (unchecked): KLHL27, TST, PAM, TH, SON
